MNXR137342: Spermidine synthase

Reaction: S-methyl-5'-thioadenosine (MNXM1101977) + spermidine (MNXM124) + CO2 (MNXM13) = putrescine (MNXM118) + S-adenosyl-L-methionine (MNXM1363767)
Mass and charge balanced.
Compounds:
- S-methyl-5'-thioadenosine (MNXM1101977; chebi:17509), C11H15N5O3S, charge 0, SMILES CSC[C@H]1O[C@@H](N2C=NC3=C2N=CN=C3N)[C@H](O)[C@@H]1O
- spermidine (MNXM124; chebi:57834), C7H22N3, charge 3, SMILES [NH3+]CCCC[NH2+]CCC[NH3+]
- CO2 (MNXM13; chebi:16526), CO2, charge 0, SMILES O=C=O
- putrescine (MNXM118; chebi:326268), C4H14N2, charge 2, SMILES [NH3+]CCCC[NH3+]
- S-adenosyl-L-methionine (MNXM1363767; chebi:59789), C15H23N6O5S, charge 1, SMILES C[S+](CC[C@H]([NH3+])C(=O)[O-])C[C@H]1O[C@@H](N2C=NC3=C2N=CN=C3N)[C@H](O)[C@@H]1O

The same reaction in each source database:
- ModelSEED rxn13085 (Spermidine synthase; SPE3): S-Adenosyl-L-methionine + Putrescine = CO2 + 5-Methylthioadenosine + Spermidine
